low molecular weight phosphotyrosine protein phosphatase (EC 3.1.3.48): catalytic mechanism

Acts on tyrosine phosphorylated proteins, low-MW aryl phosphates and natural and synthetic acyl phosphates. It is part of the PTPase superfamily. Has high homology to the Saccharomyces cerevisiae protein. Has conserved catalytic components, in particular the CXXXXXRS/T 'P loop'. The mechanism is therefore thought to be the same as that of the rest of the superfamily.
Reference protein: Low molecular weight phosphotyrosine protein phosphatase, ACP1 (P11064) of Bos taurus (Bovine)
Reaction: water (CHEBI:15377) + L-tyrosine-O-phosphate(2-) residue (CHEBI:82620) => hydrogenphosphate (CHEBI:43474) + L-tyrosine residue (CHEBI:46858)

Mechanism proposal 1 (rating 3 of 3): The mechanism is thought to be primarily dissociative, with more catalytic importance placed on stabilising the negative charge on the leaving group, rather than activation of the nucleophile. Phosphoryl transfer occurs in a single step, with an inline displacement mechanism. Ser 20 hydrogen bonds to Cys 13, lowering Cys 13's pKa and stabilising a thiolate anion on this residue. Asp 132 is protonated, and acts as a general acid to protonate the substrate tyrosine residue, promoting phosphoryl transfer. The trigonal bipyramid transition state is stabilised by Arg 19. Cys 13 becomes phosphorylated. The substrate is released and water enters the active site. Asp 132 activates the water molecule by hydrogen bonding. During phosphoryl transfer, Ser 19 stabilises the growing negative charge on the thiolate of Cys 12. Arg 18 again stabilises the transition state. Inorganic phosphate is formed, with Asp 129 deprotonating the nucleophilic water to regenerate its protonated state. There is computational evidence that suggests that, for low molecular weight PTPs, Cys 12 is protonated in the ground state, and transfers its proton to the phosphoryl group (i.e. substrate assisted catalysis) before nucleophilic attack.
Step 1. 
References: Kinetic and site-directed mutagenesis studies of the cysteine residues of bovine low molecular weight phosphotyrosyl protein phosphatase. (PMID:8132604); Crystal Structures of a Low-Molecular Weight Protein Tyrosine Phosphatase fromSaccharomyces cerevisiaeand Its Complex with the Substratep-Nitrophenyl Phosphate†,‡ (PMID:10684639); Analyzing the catalytic mechanism of MPtpA: A low molecular weight protein tyrosine phosphatase fromMycobacterium tuberculosis through site-directed mutagenesis (PMID:17975835); Crystal Structure of Bovine Low Molecular Weight Phosphotyrosyl Phosphatase Complexed with the Transition State Analog Vanadate†,‡ (PMID:8993313); Mechanistic Studies on Protein Tyrosine Phosphatases (PMID:12882518); Mechanism of substrate dephosphorylation in low Mr protein tyrosine phosphatase (PMID:10409830); doi:10.1021/cr000247e; Low Molecular Weight Phosphotyrosine Protein Phosphatases as Emerging Targets for the Design of Novel Therapeutic Agents (PMID:21988196); Inhibition of Low Molecular Weight Protein Tyrosine Phosphatase by an Induced-Fit Mechanism (PMID:27676368)

Catalytic residues:
- Cys13 (Cys12 in PDB 1pnt chain A, CATH 3.40.50.2300): covalent catalysis
- Cys18 (Cys17 in PDB 1pnt chain A, CATH 3.40.50.2300): steric role
- Arg19 (Arg18 in PDB 1pnt chain A, CATH 3.40.50.2300): transition state stabiliser
- Asp130 (Asp129 in PDB 1pnt chain A, CATH 3.40.50.2300): proton shuttle (general acid/base)
- Asn16 (Asn15 in PDB 1pnt chain A, CATH 3.40.50.2300): activator, electrostatic stabiliser
- Ser20 (Ser19 in PDB 1pnt chain A, CATH 3.40.50.2300): activator, electrostatic stabiliser
